SDK2
Organism: Homo sapiens
Protein name: Protein sidekick-2

Ligands in cell-cell communication lists:
1. FSTL5 (Follistatin-related protein 5): listed by Cellinker (via LIANA), LIANA consensus, NicheNet v2
2. CADM4 (Cell adhesion molecule 4): listed by Cellinker (via LIANA), NicheNet v2
3. LGALS3 (Galectin-3): listed by NicheNet v1; predicted